tRNA (guanine(37)-N(1))-methyltransferase
Rhea reaction RHEA:36899 (part 3 of 3)

Enzyme classification: EC 2.1.1.228, tRNA (guanine(37)-N(1))-methyltransferase
Equation: guanosine(37) in tRNA + S-adenosyl-L-methionine = N(1)-methylguanosine(37) in tRNA + S-adenosyl-L-homocysteine + H(+)
Left side:
- guanosine(37) in tRNA: GENERIC:10145; reactive part GMP residue (CHEBI:74269, position 37)
- S-adenosyl-L-methionine [S-adenosyl-L-methionine zwitterion]: CHEBI:59789; formula C15H23N6O5S, charge 1; SMILES C[S+](CC[C@H]([NH3+])C(=O)[O-])C[C@H]1O[C@@H](n2cnc3c(N)ncnc32)[C@H](O)[C@@H]1O
Right side:
- N(1)-methylguanosine(37) in tRNA: GENERIC:10147; reactive part N(1)-methylguanosine residue (CHEBI:73542, position 37)
- S-adenosyl-L-homocysteine [S-adenosyl-L-homocysteine zwitterion]: CHEBI:57856; formula C14H20N6O5S, charge 0; SMILES Nc1ncnc2c1ncn2[C@@H]1O[C@H](CSCC[C@H]([NH3+])C(=O)[O-])[C@@H](O)[C@H]1O
- H(+) [hydron]: CHEBI:15378; formula H, charge 1; SMILES [H+]
Reaction SMILES (left to right): *O[C@H]1[C@@H](O)[C@H](N2C=NC3=C2N=C(N)NC3=O)O[C@@H]1COP(*)(=O)[O-].C[S+](CC[C@H]([NH3+])C(=O)[O-])C[C@H]1O[C@@H](N2C=NC3=C2N=CN=C3N)[C@H](O)[C@@H]1O>>*O[C@H]1[C@@H](O)[C@H](N2C=NC3=C2N=C(N)N(C)C3=O)O[C@@H]1COP(*)(=O)[O-].NC1=NC=NC2=C1N=CN2[C@@H]1O[C@H](CSCC[C@H]([NH3+])C(=O)[O-])[C@@H](O)[C@H]1O.[H+]
Status: approved, chemically balanced.
Gene Ontology function: GO:0052906 tRNA (guanine(37)-N1)-methyltransferase activity
Cross-references: EcoCyc RXN-12458; MetaCyc RXN-12458; KEGG R00597

- Protochlamydia amoebophila (strain UWE25): trmD, tRNA (guanine-N(1)-)-methyltransferase (Q6MDG9; by sequence model)
- Pseudarthrobacter chlorophenolicus (strain ATCC 700700 / DSM 12829 / CIP 107037 / JCM 12360 / KCTC 9906 / NCIMB 13794 / A6) (Arthrobacter chlorophenolicus): trmD, tRNA (guanine-N(1)-)-methyltransferase (B8HA94; by sequence model)
- Pseudoalteromonas atlantica (strain T6c / ATCC BAA-1087): trmD, tRNA (guanine-N(1)-)-methyltransferase (Q15VI7; by sequence model)
- Pseudoalteromonas translucida (strain TAC 125): trmD, tRNA (guanine-N(1)-)-methyltransferase (Q3IEC7; by sequence model)
- Pseudomonas aeruginosa (strain ATCC 15692 / DSM 22644 / CIP 104116 / JCM 14847 / LMG 12228 / 1C / PRS 101 / PAO1): trmD, tRNA (guanine-N(1)-)-methyltransferase (Q9HXQ1)
- Pseudomonas aeruginosa (strain LESB58): trmD, tRNA (guanine-N(1)-)-methyltransferase (B7UYK8; by sequence model)
- Pseudomonas aeruginosa (strain UCBPP-PA14): trmD, tRNA (guanine-N(1)-)-methyltransferase (Q02RL6; by sequence model)
- Pseudomonas entomophila (strain DSM 28517 / CCUG 61470 / CECT 7985 / L48): trmD, tRNA (guanine-N(1)-)-methyltransferase (Q1I5Z0; by sequence model)
- Pseudomonas fluorescens (strain ATCC BAA-477 / NRRL B-23932 / Pf-5): trmD, tRNA (guanine-N(1)-)-methyltransferase (Q4KHQ6; by sequence model)
- Pseudomonas fluorescens (strain Pf0-1): trmD, tRNA (guanine-N(1)-)-methyltransferase (Q3KHJ2; by sequence model)
- Pseudomonas fluorescens (strain SBW25): trmD, tRNA (guanine-N(1)-)-methyltransferase (C3K1G9; by sequence model)
- Pseudomonas paraeruginosa (strain DSM 24068 / PA7) (Pseudomonas aeruginosa (strain PA7)): trmD, tRNA (guanine-N(1)-)-methyltransferase (A6V125; by sequence model)
- Pseudomonas putida (strain ATCC 47054 / DSM 6125 / CFBP 8728 / NCIMB 11950 / KT2440): trmD, tRNA (guanine-N(1)-)-methyltransferase (Q88MV4; by sequence model)
- Pseudomonas putida (strain ATCC 700007 / DSM 6899 / JCM 31910 / BCRC 17059 / LMG 24140 / F1): trmD, tRNA (guanine-N(1)-)-methyltransferase (A5W8C1; by sequence model)
- Pseudomonas putida (strain GB-1): trmD, tRNA (guanine-N(1)-)-methyltransferase (B0KRI3; by sequence model)
- Pseudomonas putida (strain W619): trmD, tRNA (guanine-N(1)-)-methyltransferase (B1JDE3; by sequence model)
- Pseudomonas savastanoi pv. phaseolicola (strain 1448A / Race 6) (Pseudomonas syringae pv. phaseolicola (strain 1448A / Race 6)): trmD, tRNA (guanine-N(1)-)-methyltransferase (Q48LV8; by sequence model)
- Pseudomonas syringae pv. syringae (strain B728a): trmD, tRNA (guanine-N(1)-)-methyltransferase (Q4ZWY7; by sequence model)
- Pseudomonas syringae pv. tomato (strain ATCC BAA-871 / DC3000): trmD, tRNA (guanine-N(1)-)-methyltransferase (Q886V0; by sequence model)
- Psychrobacter arcticus (strain DSM 17307 / VKM B-2377 / 273-4): trmD, tRNA (guanine-N(1)-)-methyltransferase (Q4FQ44; by sequence model)
- Psychrobacter cryohalolentis (strain ATCC BAA-1226 / DSM 17306 / VKM B-2378 / K5): trmD, tRNA (guanine-N(1)-)-methyltransferase (Q1Q8A6; by sequence model)
- Psychrobacter sp. (strain PRwf-1): trmD, tRNA (guanine-N(1)-)-methyltransferase (A5WBX0; by sequence model)
- Psychromonas ingrahamii (strain DSM 17664 / CCUG 51855 / 37): trmD, tRNA (guanine-N(1)-)-methyltransferase (A1SZY6; by sequence model)
- Puccinia graminis f. sp. tritici (strain CRL 75-36-700-3 / race SCCL) (Black stem rust fungus): TRM5, tRNA (guanine(37)-N(1))-methyltransferase (E3KWE1; by sequence model)
- Ralstonia nicotianae (strain ATCC BAA-1114 / GMI1000) (Ralstonia solanacearum): trmD, tRNA (guanine-N(1)-)-methyltransferase (Q8Y0V8)
- Renibacterium salmoninarum (strain ATCC 33209 / DSM 20767 / JCM 11484 / NBRC 15589 / NCIMB 2235): trmD, tRNA (guanine-N(1)-)-methyltransferase (A9WP47; by sequence model)
- Rhizobium etli (strain ATCC 51251 / DSM 11541 / JCM 21823 / NBRC 15573 / CFN 42): trmD, tRNA (guanine-N(1)-)-methyltransferase (Q2K380; by sequence model)
- Rhizobium johnstonii (strain DSM 114642 / LMG 32736 / 3841) (Rhizobium leguminosarum bv. viciae): trmD, tRNA (guanine-N(1)-)-methyltransferase (Q1MAK3; by sequence model)
- Rhizobium meliloti (strain 1021) (Ensifer meliloti) (Sinorhizobium meliloti): trmD, tRNA (guanine-N(1)-)-methyltransferase (Q92L41)
- Rhizorhabdus wittichii (strain DSM 6014 / CCUG 31198 / JCM 15750 / NBRC 105917 / EY 4224 / RW1) (Sphingomonas wittichii): trmD, tRNA (guanine-N(1)-)-methyltransferase (A5V9Q2; by sequence model)
- Rhodococcus jostii (strain RHA1): trmD, tRNA (guanine-N(1)-)-methyltransferase (Q0S2C5; by sequence model)
- Rhodopirellula baltica (strain DSM 10527 / NCIMB 13988 / SH1): trmD, tRNA (guanine-N(1)-)-methyltransferase (Q7TTY8; by sequence model)
- Rhodopseudomonas palustris (strain ATCC BAA-98 / CGA009): trmD, tRNA (guanine-N(1)-)-methyltransferase (Q6ND67; by sequence model)
- Rhodopseudomonas palustris (strain BisB18): trmD, tRNA (guanine-N(1)-)-methyltransferase (Q21CT7; by sequence model)
- Rhodopseudomonas palustris (strain HaA2): trmD, tRNA (guanine-N(1)-)-methyltransferase (Q2J399; by sequence model)
- Rhodopseudomonas palustris (strain TIE-1): trmD, tRNA (guanine-N(1)-)-methyltransferase (B3Q854; by sequence model)
- Rhodospirillum rubrum (strain ATCC 11170 / ATH 1.1.1 / DSM 467 / LMG 4362 / NCIMB 8255 / S1): trmD, tRNA (guanine-N(1)-)-methyltransferase (Q2RV57; by sequence model)
- Rickettsia africae (strain ESF-5): trmD, tRNA (guanine-N(1)-)-methyltransferase (C3PME7; by sequence model)
- Rickettsia akari (strain Hartford): trmD, tRNA (guanine-N(1)-)-methyltransferase (A8GM73; by sequence model)
- Rickettsia bellii (strain RML369-C): trmD, tRNA (guanine-N(1)-)-methyltransferase (Q1RH66; by sequence model)
- Rickettsia conorii (strain ATCC VR-613 / Malish 7): trmD, tRNA (guanine-N(1)-)-methyltransferase (Q92JB6)
- Rickettsia felis (strain ATCC VR-1525 / URRWXCal2) (Rickettsia azadi): trmD, tRNA (guanine-N(1)-)-methyltransferase (Q4UNA8; by sequence model)
- Rickettsia peacockii (strain Rustic): trmD, tRNA (guanine-N(1)-)-methyltransferase (C4K1C8; by sequence model)
- Rickettsia prowazekii (strain Madrid E): trmD, tRNA (guanine-N(1)-)-methyltransferase (Q9ZE37)
- Rickettsia rickettsii (strain Iowa): trmD, tRNA (guanine-N(1)-)-methyltransferase (B0BW78; by sequence model)
- Rickettsia rickettsii (strain Sheila Smith): trmD, tRNA (guanine-N(1)-)-methyltransferase (A8GQT2; by sequence model)
- Rickettsia typhi (strain ATCC VR-144 / Wilmington): trmD, tRNA (guanine-N(1)-)-methyltransferase (Q68XX9; by sequence model)
- Roseobacter denitrificans (strain ATCC 33942 / OCh 114) (Erythrobacter sp. (strain OCh 114)) (Roseobacter denitrificans): trmD, tRNA (guanine-N(1)-)-methyltransferase (Q16AP1; by sequence model)
- Ruegeria pomeroyi (strain ATCC 700808 / DSM 15171 / DSS-3) (Silicibacter pomeroyi): trmD, tRNA (guanine-N(1)-)-methyltransferase (Q5LNE6; by sequence model)
- Ruegeria sp. (strain TM1040) (Silicibacter sp.): trmD, tRNA (guanine-N(1)-)-methyltransferase (Q1GDC3; by sequence model)
- Ruminiclostridium cellulolyticum (strain ATCC 35319 / DSM 5812 / JCM 6584 / H10) (Clostridium cellulolyticum): trmD, tRNA (guanine-N(1)-)-methyltransferase (B8I7T5; by sequence model)
- Saccharomyces cerevisiae (strain ATCC 204508 / S288c) (Baker's yeast): TRM5, tRNA (guanine(37)-N(1))-methyltransferase (P38793; by sequence model)
- Saccharophagus degradans (strain 2-40 / ATCC 43961 / DSM 17024): trmD, tRNA (guanine-N(1)-)-methyltransferase (Q21LG2; by sequence model)
- Saccharopolyspora erythraea (strain ATCC 11635 / DSM 40517 / JCM 4748 / NBRC 13426 / NCIMB 8594 / NRRL 2338): trmD, tRNA (guanine-N(1)-)-methyltransferase (A4FME8; by sequence model)
- Salinibacter ruber (strain DSM 13855 / M31): trmD, tRNA (guanine-N(1)-)-methyltransferase (Q2S234; by sequence model)
- Salinispora arenicola (strain CNS-205): trmD, tRNA (guanine-N(1)-)-methyltransferase (A8M680; by sequence model)
- Salinispora tropica (strain ATCC BAA-916 / DSM 44818 / JCM 13857 / NBRC 105044 / CNB-440): trmD, tRNA (guanine-N(1)-)-methyltransferase (A4X4H8; by sequence model)
- Salmonella agona (strain SL483): trmD, tRNA (guanine-N(1)-)-methyltransferase (B5F287; by sequence model)
- Salmonella choleraesuis (strain SC-B67): trmD, tRNA (guanine-N(1)-)-methyltransferase (Q57L31; by sequence model)
- Salmonella dublin (strain CT_02021853): trmD, tRNA (guanine-N(1)-)-methyltransferase (B5FS07; by sequence model)
- Salmonella enteritidis PT4 (strain P125109): trmD, tRNA (guanine-N(1)-)-methyltransferase (B5QUG2; by sequence model)
- Salmonella gallinarum (strain 287/91 / NCTC 13346): trmD, tRNA (guanine-N(1)-)-methyltransferase (B5RD83; by sequence model)
- Salmonella heidelberg (strain SL476): trmD, tRNA (guanine-N(1)-)-methyltransferase (B4TE51; by sequence model)
- Salmonella newport (strain SL254): trmD, tRNA (guanine-N(1)-)-methyltransferase (B4T2B3; by sequence model)
- Salmonella paratyphi A (strain AKU_12601): trmD, tRNA (guanine-N(1)-)-methyltransferase (B5BE92; by sequence model)
- Salmonella paratyphi A (strain ATCC 9150 / SARB42): trmD, tRNA (guanine-N(1)-)-methyltransferase (Q5PFF8; by sequence model)
- Salmonella paratyphi C (strain RKS4594): trmD, tRNA (guanine-N(1)-)-methyltransferase (C0PW17; by sequence model)
- Salmonella schwarzengrund (strain CVM19633): trmD, tRNA (guanine-N(1)-)-methyltransferase (B4TS54; by sequence model)
- Salmonella typhi: trmD, tRNA (guanine-N(1)-)-methyltransferase (Q8Z4I5)
- Salmonella typhimurium (strain LT2 / SGSC1412 / ATCC 700720): trmD, tRNA (guanine-N(1)-)-methyltransferase (P36245)
- Schizosaccharomyces pombe (strain 972 / ATCC 24843) (Fission yeast): trm5, tRNA (guanine(37)-N(1))-methyltransferase (Q8TFG7; by sequence model)
- Serratia marcescens: trmD, tRNA (guanine-N(1)-)-methyltransferase (P36244)
- Serratia proteamaculans (strain 568): trmD, tRNA (guanine-N(1)-)-methyltransferase (A8GA20; by sequence model)
- Shewanella amazonensis (strain ATCC BAA-1098 / SB2B): trmD, tRNA (guanine-N(1)-)-methyltransferase (A1S3Z2; by sequence model)
- Shewanella baltica (strain OS155 / ATCC BAA-1091): trmD, tRNA (guanine-N(1)-)-methyltransferase (A3D1W7; by sequence model)
- Shewanella baltica (strain OS185): trmD, tRNA (guanine-N(1)-)-methyltransferase (A6WKR8; by sequence model)
- Shewanella baltica (strain OS195): trmD, tRNA (guanine-N(1)-)-methyltransferase (A9L5P7; by sequence model)
- Shewanella baltica (strain OS223): trmD, tRNA (guanine-N(1)-)-methyltransferase (B8EBP1; by sequence model)
- Shewanella denitrificans (strain OS217 / ATCC BAA-1090 / DSM 15013): trmD, tRNA (guanine-N(1)-)-methyltransferase (Q12KJ5; by sequence model)
- Shewanella frigidimarina (strain NCIMB 400): trmD, tRNA (guanine-N(1)-)-methyltransferase (Q07Z07; by sequence model)
- Shewanella halifaxensis (strain HAW-EB4): trmD, tRNA (guanine-N(1)-)-methyltransferase (B0TJ77; by sequence model)
- Shewanella loihica (strain ATCC BAA-1088 / PV-4): trmD, tRNA (guanine-N(1)-)-methyltransferase (A3QBT8; by sequence model)
- Shewanella oneidensis (strain ATCC 700550 / JCM 31522 / CIP 106686 / LMG 19005 / NCIMB 14063 / MR-1): trmD, tRNA (guanine-N(1)-)-methyltransferase (Q8CX44; by sequence model)
- Shewanella pealeana (strain ATCC 700345 / ANG-SQ1): trmD, tRNA (guanine-N(1)-)-methyltransferase (A8H1E1; by sequence model)
- Shewanella piezotolerans (strain WP3 / JCM 13877): trmD, tRNA (guanine-N(1)-)-methyltransferase (B8CQI2; by sequence model)
- Shewanella putrefaciens (strain CN-32 / ATCC BAA-453): trmD, tRNA (guanine-N(1)-)-methyltransferase (A4Y4L5; by sequence model)
- Shewanella sediminis (strain HAW-EB3): trmD, tRNA (guanine-N(1)-)-methyltransferase (A8FSE9; by sequence model)
- Shewanella sp. (strain ANA-3): trmD, tRNA (guanine-N(1)-)-methyltransferase (A0KZM1; by sequence model)
- Shewanella sp. (strain MR-4): trmD, tRNA (guanine-N(1)-)-methyltransferase (Q0HGB0; by sequence model)
- Shewanella sp. (strain MR-7): trmD, tRNA (guanine-N(1)-)-methyltransferase (Q0HSK3; by sequence model)
- Shewanella sp. (strain W3-18-1): trmD, tRNA (guanine-N(1)-)-methyltransferase (A1RMB6; by sequence model)
- Shewanella woodyi (strain ATCC 51908 / MS32): trmD, tRNA (guanine-N(1)-)-methyltransferase (B1KI70; by sequence model)
- Shigella boydii serotype 18 (strain CDC 3083-94 / BS512): trmD, tRNA (guanine-N(1)-)-methyltransferase (B2TYM9; by sequence model)
- Shigella boydii serotype 4 (strain Sb227): trmD, tRNA (guanine-N(1)-)-methyltransferase (Q31XD8; by sequence model)
- Shigella dysenteriae serotype 1 (strain Sd197): trmD, tRNA (guanine-N(1)-)-methyltransferase (Q32CY1; by sequence model)
- Shigella flexneri: trmD, tRNA (guanine-N(1)-)-methyltransferase (P0A876)
- Shigella flexneri serotype 5b (strain 8401): trmD, tRNA (guanine-N(1)-)-methyltransferase (Q0T175; by sequence model)
- Shigella sonnei (strain Ss046): trmD, tRNA (guanine-N(1)-)-methyltransferase (Q3YYN1; by sequence model)
- Shouchella clausii (strain KSM-K16) (Alkalihalobacillus clausii): trmD, tRNA (guanine-N(1)-)-methyltransferase (Q5WFN6; by sequence model)
- Sodalis glossinidius (strain morsitans): trmD, tRNA (guanine-N(1)-)-methyltransferase (Q2NVK2; by sequence model)
- Sorangium cellulosum (strain So ce56) (Polyangium cellulosum (strain So ce56)): trmD, tRNA (guanine-N(1)-)-methyltransferase (A9F3N2; by sequence model)
- Sorghum bicolor (Sorghum) (Sorghum vulgare): Sb04g025390, tRNA (guanine(37)-N(1))-methyltransferase (C5XX79; by sequence model)
- Sphingopyxis alaskensis (strain DSM 13593 / LMG 18877 / RB2256) (Sphingomonas alaskensis): trmD, tRNA (guanine-N(1)-)-methyltransferase (Q1GPJ7; by sequence model)
- Spiroplasma kunkelii: trmD, tRNA (guanine-N(1)-)-methyltransferase (Q6XYU1; by sequence model)
- Staphylococcus aureus (strain COL): trmD, tRNA (guanine-N(1)-)-methyltransferase (Q5HGJ2; by sequence model)
- Staphylococcus aureus (strain JH1): trmD, tRNA (guanine-N(1)-)-methyltransferase (A6U159; by sequence model)
- Staphylococcus aureus (strain JH9): trmD, tRNA (guanine-N(1)-)-methyltransferase (A5ISC5; by sequence model)
- Staphylococcus aureus (strain MRSA252): trmD, tRNA (guanine-N(1)-)-methyltransferase (Q6GHJ5; by sequence model)
- Staphylococcus aureus (strain MSSA476): trmD, tRNA (guanine-N(1)-)-methyltransferase (Q6G9X3; by sequence model)
- Staphylococcus aureus (strain MW2): trmD, tRNA (guanine-N(1)-)-methyltransferase (Q8NX06)
- Staphylococcus aureus (strain Mu3 / ATCC 700698): trmD, tRNA (guanine-N(1)-)-methyltransferase (A7X1L0; by sequence model)
- Staphylococcus aureus (strain Mu50 / ATCC 700699): trmD, tRNA (guanine-N(1)-)-methyltransferase (P66970)
- Staphylococcus aureus (strain N315): trmD, tRNA (guanine-N(1)-)-methyltransferase (P66971)
- Staphylococcus aureus (strain NCTC 8325 / PS 47): trmD, tRNA (guanine-N(1)-)-methyltransferase (Q2FZ43; by sequence model)
- Staphylococcus aureus (strain Newman): trmD, tRNA (guanine-N(1)-)-methyltransferase (A6QGE0; by sequence model)
- Staphylococcus aureus (strain USA300): trmD, tRNA (guanine-N(1)-)-methyltransferase (Q2FHJ8; by sequence model)
- Staphylococcus aureus (strain bovine RF122 / ET3-1): trmD, tRNA (guanine-N(1)-)-methyltransferase (Q2YXM5; by sequence model)
- Staphylococcus carnosus (strain TM300): trmD, tRNA (guanine-N(1)-)-methyltransferase (B9DPK1; by sequence model)
- Staphylococcus epidermidis (strain ATCC 12228 / FDA PCI 1200): trmD, tRNA (guanine-N(1)-)-methyltransferase (Q8CQL4; by sequence model)
- Staphylococcus epidermidis (strain ATCC 35984 / DSM 28319 / BCRC 17069 / CCUG 31568 / BM 3577 / RP62A): trmD, tRNA (guanine-N(1)-)-methyltransferase (Q5HPV1; by sequence model)
- Staphylococcus haemolyticus (strain JCSC1435): trmD, tRNA (guanine-N(1)-)-methyltransferase (Q4L5U2; by sequence model)
- Staphylococcus saprophyticus subsp. saprophyticus (strain ATCC 15305 / DSM 20229 / NCIMB 8711 / NCTC 7292 / S-41): trmD, tRNA (guanine-N(1)-)-methyltransferase (Q49X26; by sequence model)
- Stenotrophomonas maltophilia (strain K279a): trmD, tRNA (guanine-N(1)-)-methyltransferase (B2FUB5; by sequence model)
- Stenotrophomonas maltophilia (strain R551-3): trmD, tRNA (guanine-N(1)-)-methyltransferase (B4SPH3; by sequence model)
- Streptococcus agalactiae serotype III (strain NEM316): trmD, tRNA (guanine-N(1)-)-methyltransferase (Q8E4H7; by sequence model)
- Streptococcus agalactiae serotype Ia (strain ATCC 27591 / A909 / CDC SS700): trmD, tRNA (guanine-N(1)-)-methyltransferase (Q3K0F8; by sequence model)
- Streptococcus agalactiae serotype V (strain ATCC BAA-611 / 2603 V/R): trmD, tRNA (guanine-N(1)-)-methyltransferase (Q8CX07; by sequence model)
- Streptococcus equi subsp. equi (strain 4047): trmD, tRNA (guanine-N(1)-)-methyltransferase (C0M748; by sequence model)
- Streptococcus equi subsp. zooepidemicus (strain H70): trmD, tRNA (guanine-N(1)-)-methyltransferase (C0MEI3; by sequence model)
- Streptococcus equi subsp. zooepidemicus (strain MGCS10565): trmD, tRNA (guanine-N(1)-)-methyltransferase (B4U395; by sequence model)
- Streptococcus gordonii (strain Challis / ATCC 35105 / BCRC 15272 / CH1 / DL1 / V288): trmD, tRNA (guanine-N(1)-)-methyltransferase (A8AXT6; by sequence model)
- Streptococcus mutans serotype c (strain ATCC 700610 / UA159): trmD, tRNA (guanine-N(1)-)-methyltransferase (Q8DUN6; by sequence model)
- Streptococcus pneumoniae (strain 70585): trmD, tRNA (guanine-N(1)-)-methyltransferase (C1C6C0; by sequence model)
- Streptococcus pneumoniae (strain ATCC 700669 / Spain 23F-1): trmD, tRNA (guanine-N(1)-)-methyltransferase (B8ZND2; by sequence model)
- Streptococcus pneumoniae (strain ATCC BAA-255 / R6): trmD, tRNA (guanine-N(1)-)-methyltransferase (Q8CWS4; by sequence model)
- Streptococcus pneumoniae (strain CGSP14): trmD, tRNA (guanine-N(1)-)-methyltransferase (B2INF6; by sequence model)
- Streptococcus pneumoniae (strain Hungary19A-6): trmD, tRNA (guanine-N(1)-)-methyltransferase (B1IAV3; by sequence model)
- Streptococcus pneumoniae (strain JJA): trmD, tRNA (guanine-N(1)-)-methyltransferase (C1CDC7; by sequence model)
- Streptococcus pneumoniae (strain P1031): trmD, tRNA (guanine-N(1)-)-methyltransferase (C1CJM5; by sequence model)
- Streptococcus pneumoniae (strain Taiwan19F-14): trmD, tRNA (guanine-N(1)-)-methyltransferase (C1CSA6; by sequence model)
- Streptococcus pneumoniae serotype 19F (strain G54): trmD, tRNA (guanine-N(1)-)-methyltransferase (B5E3G1; by sequence model)
- Streptococcus pneumoniae serotype 2 (strain D39 / NCTC 7466): trmD, tRNA (guanine-N(1)-)-methyltransferase (Q04LC5; by sequence model)
- Streptococcus pneumoniae serotype 4 (strain ATCC BAA-334 / TIGR4): trmD, tRNA (guanine-N(1)-)-methyltransferase (Q97RM4)
- Streptococcus pyogenes serotype M1: trmD, tRNA (guanine-N(1)-)-methyltransferase (Q9A0B6)
- Streptococcus pyogenes serotype M12 (strain MGAS9429): trmD, tRNA (guanine-N(1)-)-methyltransferase (Q1JMB3; by sequence model)
- Streptococcus pyogenes serotype M18 (strain MGAS8232): trmD, tRNA (guanine-N(1)-)-methyltransferase (Q8P1F3)
- Streptococcus pyogenes serotype M2 (strain MGAS10270): trmD, tRNA (guanine-N(1)-)-methyltransferase (Q1JHF6; by sequence model)
- Streptococcus pyogenes serotype M28 (strain MGAS6180): trmD, tRNA (guanine-N(1)-)-methyltransferase (Q48U55; by sequence model)
- Streptococcus pyogenes serotype M3 (strain ATCC BAA-595 / MGAS315): trmD, tRNA (guanine-N(1)-)-methyltransferase (P0DG20)
- Streptococcus pyogenes serotype M3 (strain SSI-1): trmD, tRNA (guanine-N(1)-)-methyltransferase (P0DG21)
- Streptococcus pyogenes serotype M4 (strain MGAS10750): trmD, tRNA (guanine-N(1)-)-methyltransferase (Q1J777; by sequence model)
- Streptococcus pyogenes serotype M5 (strain Manfredo): trmD, tRNA (guanine-N(1)-)-methyltransferase (A2RF48; by sequence model)
- Streptococcus pyogenes serotype M6 (strain ATCC BAA-946 / MGAS10394): trmD, tRNA (guanine-N(1)-)-methyltransferase (Q5XCQ3; by sequence model)
- Streptococcus sanguinis (strain SK36): trmD, tRNA (guanine-N(1)-)-methyltransferase (A3CNE6; by sequence model)
- Streptococcus suis (strain 05ZYH33): trmD, tRNA (guanine-N(1)-)-methyltransferase (A4VUJ7; by sequence model)
- Streptococcus suis (strain 98HAH33): trmD, tRNA (guanine-N(1)-)-methyltransferase (A4W0T9; by sequence model)
- Streptococcus thermophilus (strain ATCC BAA-250 / LMG 18311): trmD, tRNA (guanine-N(1)-)-methyltransferase (Q5M3J5; by sequence model)
- Streptococcus thermophilus (strain ATCC BAA-491 / LMD-9): trmD, tRNA (guanine-N(1)-)-methyltransferase (Q03JS1; by sequence model)
- Streptococcus thermophilus (strain CNRZ 1066): trmD, tRNA (guanine-N(1)-)-methyltransferase (Q5LYY2; by sequence model)
- Streptococcus uberis (strain ATCC BAA-854 / 0140J): trmD, tRNA (guanine-N(1)-)-methyltransferase (B9DRW6; by sequence model)
- Streptomyces avermitilis (strain ATCC 31267 / DSM 46492 / JCM 5070 / NBRC 14893 / NCIMB 12804 / NRRL 8165 / MA-4680): trmD, tRNA (guanine-N(1)-)-methyltransferase (Q82JW3; by sequence model)
- Streptomyces coelicolor (strain ATCC BAA-471 / A3(2) / M145): trmD, tRNA (guanine-N(1)-)-methyltransferase (P0A4P1)
- Streptomyces lividans: trmD, tRNA (guanine-N(1)-)-methyltransferase (P0A4P2)
- Stutzerimonas stutzeri (strain A1501) (Pseudomonas stutzeri): trmD, tRNA (guanine-N(1)-)-methyltransferase (A4VIT7; by sequence model)
- Sulfurihydrogenibium sp. (strain YO3AOP1): trmD, tRNA (guanine-N(1)-)-methyltransferase (B2V6N2; by sequence model)
- Sulfurimonas denitrificans (strain ATCC 33889 / DSM 1251) (Thiomicrospira denitrificans (strain ATCC 33889 / DSM 1251)): trmD, tRNA (guanine-N(1)-)-methyltransferase (Q30TE6; by sequence model)
- Sulfurovum sp. (strain NBC37-1): trmD, tRNA (guanine-N(1)-)-methyltransferase (A6Q772; by sequence model)
- Symbiobacterium thermophilum (strain DSM 24528 / JCM 14929 / IAM 14863 / T): trmD, tRNA (guanine-N(1)-)-methyltransferase (Q67PD8; by sequence model)
- Synechococcus elongatus (strain ATCC 33912 / PCC 7942 / FACHB-805) (Anacystis nidulans R2): trmD, tRNA (guanine-N(1)-)-methyltransferase (Q31L04; by sequence model)
- Synechococcus sp. (strain ATCC 27144 / PCC 6301 / SAUG 1402/1) (Anacystis nidulans): trmD, tRNA (guanine-N(1)-)-methyltransferase (Q5N0W7; by sequence model)
- Synechococcus sp. (strain CC9311): trmD, tRNA (guanine-N(1)-)-methyltransferase (Q0IC33; by sequence model)
- Synechococcus sp. (strain JA-2-3B'a(2-13)) (Cyanobacteria bacterium Yellowstone B-Prime): trmD, tRNA (guanine-N(1)-)-methyltransferase (Q2JM55; by sequence model)
- Synechococcus sp. (strain JA-3-3Ab) (Cyanobacteria bacterium Yellowstone A-Prime): trmD, tRNA (guanine-N(1)-)-methyltransferase (Q2JTR0; by sequence model)
- Synechococcus sp. (strain RCC307): trmD, tRNA (guanine-N(1)-)-methyltransferase (A5GUS1; by sequence model)
- Synechococcus sp. (strain WH7803): trmD, tRNA (guanine-N(1)-)-methyltransferase (A5GMI5; by sequence model)
- Synechocystis sp. (strain ATCC 27184 / PCC 6803 / Kazusa): trmD, tRNA (guanine-N(1)-)-methyltransferase (P72828)
- Syntrophomonas wolfei subsp. wolfei (strain DSM 2245B / Goettingen): trmD, tRNA (guanine-N(1)-)-methyltransferase (Q0AWV7; by sequence model)
- Syntrophotalea carbinolica (strain DSM 2380 / NBRC 103641 / GraBd1) (Pelobacter carbinolicus): trmD, tRNA (guanine-N(1)-)-methyltransferase (Q3A2E7; by sequence model)
- Syntrophus aciditrophicus (strain SB): trmD, tRNA (guanine-N(1)-)-methyltransferase (Q2LVU2; by sequence model)
- Thalassiosira pseudonana (Marine diatom) (Cyclotella nana): THAPSDRAFT_268027, tRNA (guanine(37)-N(1))-methyltransferase (B8BQY5; by sequence model)
- Theileria annulata: TA17855, tRNA (guanine(37)-N(1))-methyltransferase (Q4UB74; by sequence model)
- Theileria parva (East coast fever infection agent): TP03_0709, tRNA (guanine(37)-N(1))-methyltransferase (Q4MYY2; by sequence model)
- Thermobifida fusca (strain YX): trmD, tRNA (guanine-N(1)-)-methyltransferase (Q47S64; by sequence model)
- Thermodesulfovibrio yellowstonii (strain ATCC 51303 / DSM 11347 / YP87): trmD, tRNA (guanine-N(1)-)-methyltransferase (B5YK96; by sequence model)
- Thermomicrobium roseum (strain ATCC 27502 / DSM 5159 / P-2): trmD, tRNA (guanine-N(1)-)-methyltransferase (B9KXN9; by sequence model)
- Thermosipho africanus (strain TCF52B): trmD, tRNA (guanine-N(1)-)-methyltransferase (B7IEQ5; by sequence model)
- Thermosipho melanesiensis (strain DSM 12029 / CIP 104789 / BI429): trmD, tRNA (guanine-N(1)-)-methyltransferase (A6LNY6; by sequence model)
- Thermosynechococcus vestitus (strain NIES-2133 / IAM M-273 / BP-1): trmD, tRNA (guanine-N(1)-)-methyltransferase (Q8CWM2; by sequence model)
- Thermotoga maritima (strain ATCC 43589 / DSM 3109 / JCM 10099 / NBRC 100826 / MSB8): trmD, tRNA (guanine-N(1)-)-methyltransferase (Q9X1Q5)
- Thermotoga petrophila (strain ATCC BAA-488 / DSM 13995 / JCM 10881 / RKU-1): trmD, tRNA (guanine-N(1)-)-methyltransferase (A5IM14; by sequence model)
- Thermotoga sp. (strain RQ2): trmD, tRNA (guanine-N(1)-)-methyltransferase (B1LB78; by sequence model)
- Thermus thermophilus (strain ATCC 27634 / DSM 579 / HB8): trmD, tRNA (guanine-N(1)-)-methyltransferase (Q5SJH6; by sequence model)
- Thermus thermophilus (strain ATCC BAA-163 / DSM 7039 / HB27): trmD, tRNA (guanine-N(1)-)-methyltransferase (Q72JU8; by sequence model)
- Thiobacillus denitrificans (strain ATCC 25259 / T1): trmD, tRNA (guanine-N(1)-)-methyltransferase (Q3SGC2; by sequence model)
- Tolumonas auensis (strain DSM 9187 / NBRC 110442 / TA 4): trmD, tRNA (guanine-N(1)-)-methyltransferase (C4LD25; by sequence model)
- Treponema denticola (strain ATCC 35405 / DSM 14222 / CIP 103919 / JCM 8153 / KCTC 15104): trmD, tRNA (guanine-N(1)-)-methyltransferase (Q73PB5; by sequence model)
- Treponema pallidum (strain DSM 117211 / Nichols): trmD, tRNA (guanine-N(1)-)-methyltransferase (O83878)
- Trichodesmium erythraeum (strain IMS101): trmD, tRNA (guanine-N(1)-)-methyltransferase (Q113W0; by sequence model)
- Trichomonas vaginalis (strain ATCC PRA-98 / G3): TVAG_038970, tRNA (guanine(37)-N(1))-methyltransferase (A2E5K9; by sequence model)
- Trichormus variabilis (strain ATCC 29413 / PCC 7937) (Anabaena variabilis): trmD, tRNA (guanine-N(1)-)-methyltransferase (Q3MC52; by sequence model)
- Tropheryma whipplei (strain TW08/27) (Whipple's bacillus): trmD, tRNA (guanine-N(1)-)-methyltransferase (Q820Z0; by sequence model)
- Tropheryma whipplei (strain Twist) (Whipple's bacillus): trmD, tRNA (guanine-N(1)-)-methyltransferase (Q820Y0; by sequence model)
- Trypanosoma cruzi (strain CL Brener): Tc00.1047053503473.20, tRNA (guanine(37)-N(1))-methyltransferase 1 (Q4CNL4; by sequence model); Tc00.1047053506743.170, tRNA (guanine(37)-N(1))-methyltransferase 2 (Q4DPN8; by sequence model)
- Tuber melanosporum (strain Mel28) (Perigord black truffle): TRM5, tRNA (guanine(37)-N(1))-methyltransferase (D5GN29; by sequence model)
- Ureaplasma parvum serovar 3 (strain ATCC 27815 / 27 / NCTC 11736): trmD, tRNA (guanine-N(1)-)-methyltransferase (B1AJK8; by sequence model)
- Ureaplasma parvum serovar 3 (strain ATCC 700970): trmD, tRNA (guanine-N(1)-)-methyltransferase (Q9PPS2)
- Ureaplasma urealyticum serovar 10 (strain ATCC 33699 / Western): trmD, tRNA (guanine-N(1)-)-methyltransferase (B5ZC78; by sequence model)
- Vibrio atlanticus (strain LGP32) (Vibrio splendidus (strain Mel32)): trmD, tRNA (guanine-N(1)-)-methyltransferase (B7VK27; by sequence model)
- Vibrio campbellii (strain ATCC BAA-1116): trmD, tRNA (guanine-N(1)-)-methyltransferase (A7MYV2; by sequence model)
- Vibrio cholerae serotype O1 (strain ATCC 39315 / El Tor Inaba N16961): trmD, tRNA (guanine-N(1)-)-methyltransferase (Q9KUF8)
- Vibrio cholerae serotype O1 (strain ATCC 39541 / Classical Ogawa 395 / O395): trmD, tRNA (guanine-N(1)-)-methyltransferase (A5F9A9; by sequence model)
- Vibrio cholerae serotype O1 (strain M66-2): trmD, tRNA (guanine-N(1)-)-methyltransferase (C3LS53; by sequence model)
- Vibrio parahaemolyticus serotype O3:K6 (strain RIMD 2210633): trmD, tRNA (guanine-N(1)-)-methyltransferase (Q87LT0; by sequence model)
- Vibrio vulnificus (strain CMCP6): trmD, tRNA (guanine-N(1)-)-methyltransferase (Q8CWK5)
- Vibrio vulnificus (strain YJ016): trmD, tRNA (guanine-N(1)-)-methyltransferase (Q7M7J0; by sequence model)
- Vitis vinifera (Grape): VIT_19s0014g03930, tRNA (guanine(37)-N(1))-methyltransferase 1 (F6H2F8; by sequence model); VIT_11s0016g04350, tRNA (guanine(37)-N(1))-methyltransferase 2 (F6HH45; by sequence model)
- Wolbachia pipientis subsp. Culex pipiens (strain wPip): trmD, tRNA (guanine-N(1)-)-methyltransferase (B3CM65; by sequence model)
- Wolbachia pipientis wMel: trmD, tRNA (guanine-N(1)-)-methyltransferase (Q73GD5; by sequence model)
- Wolbachia sp. subsp. Brugia malayi (strain TRS): trmD, tRNA (guanine-N(1)-)-methyltransferase (Q5GT55; by sequence model)
- Wolbachia sp. subsp. Drosophila simulans (strain wRi): trmD, tRNA (guanine-N(1)-)-methyltransferase (C0R443; by sequence model)
- Wolinella succinogenes (strain ATCC 29543 / DSM 1740 / CCUG 13145 / JCM 31913 / LMG 7466 / NCTC 11488 / FDC 602W) (Vibrio succinogenes): trmD, tRNA (guanine-N(1)-)-methyltransferase (Q7MA04; by sequence model)
- Xanthomonas campestris pv. campestris (strain 8004): trmD, tRNA (guanine-N(1)-)-methyltransferase (Q4US84; by sequence model)
- Xanthomonas campestris pv. campestris (strain ATCC 33913 / DSM 3586 / NCPPB 528 / LMG 568 / P 25): trmD, tRNA (guanine-N(1)-)-methyltransferase (Q8PBC1)
- Xanthomonas campestris pv. campestris (strain B100): trmD, tRNA (guanine-N(1)-)-methyltransferase (B0RXD7; by sequence model)
- Xanthomonas citri pv. citri (strain 306): trmD, tRNA (guanine-N(1)-)-methyltransferase (Q8PMY1)
- Xanthomonas euvesicatoria pv. vesicatoria (strain 85-10) (Xanthomonas campestris pv. vesicatoria): trmD, tRNA (guanine-N(1)-)-methyltransferase (Q3BVY8; by sequence model)
- Xanthomonas oryzae pv. oryzae (strain KACC10331 / KXO85): trmD, tRNA (guanine-N(1)-)-methyltransferase (Q5H390; by sequence model)
- Xanthomonas oryzae pv. oryzae (strain MAFF 311018): trmD, tRNA (guanine-N(1)-)-methyltransferase (Q2P651; by sequence model)
- Xanthomonas oryzae pv. oryzae (strain PXO99A): trmD, tRNA (guanine-N(1)-)-methyltransferase (B2SJV1; by sequence model)
- Xenopus tropicalis (Western clawed frog) (Silurana tropicalis): trmt5, tRNA (guanine(37)-N(1))-methyltransferase (F6VSS6; by sequence model)
- Xylella fastidiosa (strain 9a5c): trmD, tRNA (guanine-N(1)-)-methyltransferase (Q9PH37)
- Xylella fastidiosa (strain M23): trmD, tRNA (guanine-N(1)-)-methyltransferase (B2I6A8; by sequence model)
- Xylella fastidiosa (strain Temecula1 / ATCC 700964): trmD, tRNA (guanine-N(1)-)-methyltransferase (Q87F54)
- Yarrowia lipolytica (strain CLIB 122 / E 150) (Yeast) (Candida lipolytica): TRM5, tRNA (guanine(37)-N(1))-methyltransferase (Q6CA67; by sequence model)
- Yersinia enterocolitica serotype O:8 / biotype 1B (strain NCTC 13174 / 8081): trmD, tRNA (guanine-N(1)-)-methyltransferase (A1JK25; by sequence model)
- Yersinia pestis: trmD, tRNA (guanine-N(1)-)-methyltransferase (Q8ZBU9)
- Yersinia pestis (strain Pestoides F): trmD, tRNA (guanine-N(1)-)-methyltransferase (A4TQ64; by sequence model)
- Yersinia pestis bv. Antiqua (strain Angola): trmD, tRNA (guanine-N(1)-)-methyltransferase (A9R0U3; by sequence model)
- Yersinia pestis bv. Antiqua (strain Antiqua): trmD, tRNA (guanine-N(1)-)-methyltransferase (Q1C409; by sequence model)
- Yersinia pestis bv. Antiqua (strain Nepal516): trmD, tRNA (guanine-N(1)-)-methyltransferase (Q1CLJ3; by sequence model)
- Yersinia pseudotuberculosis serotype I (strain IP32953): trmD, tRNA (guanine-N(1)-)-methyltransferase (Q66E57; by sequence model)
- Yersinia pseudotuberculosis serotype IB (strain PB1/+): trmD, tRNA (guanine-N(1)-)-methyltransferase (B2K5Z0; by sequence model)
- Yersinia pseudotuberculosis serotype O:1b (strain IP 31758): trmD, tRNA (guanine-N(1)-)-methyltransferase (A7FLQ5; by sequence model)
- Yersinia pseudotuberculosis serotype O:3 (strain YPIII): trmD, tRNA (guanine-N(1)-)-methyltransferase (B1JJ89; by sequence model)
- Zymomonas mobilis subsp. mobilis (strain ATCC 31821 / ZM4 / CP4): trmD, tRNA (guanine-N(1)-)-methyltransferase (Q5NNK8; by sequence model)

Literature: PMID:20382657, PMID:15248782, PMID:17652090, PMID:18384044, PMID:27852927, PMID:17121543
